Curated chemical-gene interactions, Comparative Toxicogenomics Database
Organism: Homo sapiens

The compound results in increased expression of mRNA:
- CDKN2A, RB1 (PMID 16010434)

The compound results in decreased expression of mRNA:
- CDK4 (PMID 16010434)

Effects on cell and tissue processes:
- [Sorafenib co-treated with the compound] results in decreased cell population proliferation, in Pancreas, Cell Line, Tumor (PMID 20301194)

Compound: vitamin k5 (MeSH C024534)
